Organism: Homo sapiens

Subunits
Adapter molecule crk (CRK, UniProt P46108). The Crk-I and Crk-II forms differ in their biological activities. Crk-II has less transforming activity than Crk-I. Crk-II mediates attachment-induced MAPK8 activation, membrane ruffling and cell motility in a Rac-dependent manner. Involved in phagocytosis of apoptotic cells and cell motility via its interaction with DOCK1 and DOCK4. May regulate the EFNA5-EPHA3 signaling.
Dedicator of cytokinesis protein 1 (DOCK1, UniProt Q14185). Involved in cytoskeletal rearrangements required for phagocytosis of apoptotic cells and cell motility. Functions as a guanine nucleotide exchange factor (GEF), which activates Rac Rho small GTPases by exchanging bound GDP for free GTP. Its GEF activity may be enhanced by ELMO1
Engulfment and cell motility protein 1 (ELMO1, UniProt Q92556). Involved in cytoskeletal rearrangements required for phagocytosis of apoptotic cells and cell motility. Acts in assocation with DOCK1 and CRK. Was initially proposed to be required in complex with DOCK1 to activate Rac Rho small GTPases. May enhance the guanine nucleotide exchange factor (GEF) activity of DOCK1

Enzyme or complex: ELMO1-DOCK1-CRKII complex